fenpropathrin
Musca domestica, Comparative Toxicogenomics Database, MeSH C044267

Interactions in context:
- PARA gene mutant form results in decreased susceptibility to fenpropathrin (PMID 29183579)
